Pathway: LPS O-antigen biosynthesis
Organism: Escherichia coli O157:H7

Class: Bacterial outer membrane biogenesis

Member: N-acetyl-alpha-D-glucosaminyl-diphospho-ditrans,octacis-undecaprenol 4-epimerase, gene gnu (Z3206), UniProt Q8X7P7, EC 5.1.3.26
  N-acetyl-alpha-D-glucosaminyl-di-trans,octa-cis-undecaprenyl diphosphate = N-acetyl-alpha-D-galactosaminyl-di-trans,octa-cis-undecaprenyl diphosphate [RHEA:34103] PMID:19923219
  Cofactors: NAD(+)
  Location: Cell membrane
  Evidence for the pathway: curator inference
Member: Phosphomannomutase, gene manB (Z3194), UniProt O85343, EC 5.4.2.8
  alpha-D-mannose 1-phosphate = D-mannose 6-phosphate [RHEA:11140]
  Cofactors: Mg(2+)
Member: GDP-perosamine synthase, gene perA (Z3200), UniProt Q7DBF3, EC 2.6.1.102
  GDP-alpha-D-perosamine + 2-oxoglutarate = GDP-4-dehydro-alpha-D-rhamnose + L-glutamate [RHEA:36779] PMID:17888872, PMID:18201574
  Cofactors: pyridoxal 5'-phosphate
  Regulation: Divalent ions have no significant effect on activity.
  Function: Catalyzes the synthesis of GDP-perosamine from GDP-4-keto-6-deoxy-D-mannose and L-glutamate. Can use only L-glutamate as amino donor.
  Evidence for the pathway: experimental (PMID:8890241)
Member: GDP-perosamine N-acetyltransferase, gene perB (ECs2831), UniProt Q7DBF7, EC 2.3.1.227
  GDP-alpha-D-perosamine + acetyl-CoA = GDP-N-acetyl-alpha-D-perosamine + CoA + H(+) [RHEA:36811] PMID:18201574
  Evidence for the pathway: curator inference (PMID:18201574)
Member: GDP-mannose mannosyl hydrolase WbdQ/WbhG, gene wbdQ (Z3196), UniProt O85341, EC 3.6.1.-
  GDP-alpha-D-mannose + H2O = D-mannose + GDP + H(+) [RHEA:28102]
  Cofactors: Mg(2+)
  Function: It could participate in the regulation of cell wall biosynthesis by influencing the concentration of GDP-mannose or GDP-glucose in the cell. May be involved in the degradation of GDP-mannose and GDP-glucose, diverting the GDP to the synthesis of GDP-fucose as required (By similarity).
Member: Undecaprenyl-phosphate alpha-N-acetylglucosaminyl 1-phosphate transferase, gene wecA (Z5295), UniProt Q8XAS7, EC 2.7.8.33
  di-trans,octa-cis-undecaprenyl phosphate + UDP-N-acetyl-alpha-D-glucosamine = N-acetyl-alpha-D-glucosaminyl-di-trans,octa-cis-undecaprenyl diphosphate + UMP [RHEA:28090]
  Cofactors: Mg(2+), Mn(2+)
  Location: Cell inner membrane; Multi-pass membrane protein
  Function: Catalyzes the transfer of the GlcNAc-1-phosphate moiety from UDP-GlcNAc onto the carrier lipid undecaprenyl phosphate (C55-P), yielding GlcNAc-pyrophosphoryl-undecaprenyl (GlcNAc-PP-C55).
  Evidence for the pathway: by sequence model
